Reaction: glutaryl-CoA:electron-transfer flavoprotein 2,3-oxidoreductase (decarboxylating)
KEGG reaction R02487

## Equation
Glutaryl-CoA + FAD <=> FADH2 + Crotonoyl-CoA + CO2

## Compounds
* CO2 (C00011, CO2)
* FAD (C00016, C27H33N9O15P2)
* Glutaryl-CoA (C00527, C26H42N7O19P3S)
* Crotonoyl-CoA (C00877, C25H40N7O17P3S)
* FADH2 (C01352, C27H35N9O15P2)

## Substrate-product pairs
* FAD / FADH2 (RC00126)
* Glutaryl-CoA / Crotonoyl-CoA (RC00156)

## Pathways
* Fatty acid degradation (map00071)

## Enzymes
* 1.3.99.8 2-furoyl-CoA dehydrogenase (EC 1.3.8.6)

## Orthologs
* glutaryl-CoA dehydrogenase (GCDH, gcdH, K00252): human GCDH

## Cross-references
* RHEA: 30850
